Reaction: a 3-beta-hydroxysteroid ester (MNXM728499) + a 1,2-diacyl-sn-glycerol (MNXM738562) = a 3beta-hydroxysteroid (MNXM729148) + a linoleate-containing triacyl-sn-glycerol (MNXM732990)
Not balanced or not checked.
Compounds:
- a 3-beta-hydroxysteroid ester (MNXM728499; metacycM:3-Beta-Hydroxysterol-Esters), C20H30O2*2, charge 0, SMILES [*]C(=O)O[C@H]1CCC2(C)C(CCC3C4CCC([*])C4(C)CCC32)C1
- a 1,2-diacyl-sn-glycerol (MNXM738562; metacycM:DIACYLGLYCEROL), C5H6O5*2, charge 0, SMILES [*]C(=O)OC[C@H](CO)OC([*])=O
- a 3beta-hydroxysteroid (MNXM729148; chebi:36836), C19H31O*, charge 0, SMILES [*]C1CCC2C3CCC4C[C@@H](O)CCC4(C)C3CCC12C
- a linoleate-containing triacyl-sn-glycerol (MNXM732990; metacycM:Linoleate-containing-TGs), C6H5O6*3, charge 0, SMILES [*]C(=O)OCC(COC([*])=O)OC([*])=O

The same reaction in each source database:
- MetaCyc: a triacyl-sn-glycerol + a 3beta-hydroxysteroid => a 1,2-diacyl-sn-glycerol + a 3-beta-hydroxysteroid ester

Names: triacylglycerol--sterol O-acyltransferase
EC numbers: 2.3.1.77 (triacylglycerol--sterol O-acyltransferase)
Source identifiers: MetaCyc 2.3.1.77-RXN
MetaNetX MNXR148528
